A drug group

Class
  Metabolizing enzyme substrate
  DG02924  UGT substrate
  DG03183  UGT1A1 substrate
  DG03188  UGT1A9 substrate
  DG03190  UGT2B7 substrate

This drug group is Acoramidis.
KEGG drug group DG03143

Members
  D11972  Acoramidis (USAN)
  D11973  Acoramidis hydrochloride (JAN/USAN)  <JP/US>

Comment
  ATC code: C01EB25
